Reaction: 4-Hydroxyphenylglyoxylate <-> CO2 + 4-Hydroxybenzaldehyde (SABIO-RK)
Pathways: Aminobenzoate degradation; Benzoate degradation; Microbial metabolism in diverse environments
KEGG Reaction: R02672